# pleuromutilin/lincosamide/streptogramin A transport system ATP-binding/permease protein
KEGG ortholog K19349
Symbol: vga

## Pathways
  ABC transporters (map02010)

## Functional classification
  KEGG Orthology (KO) > Brite Hierarchies > Protein families: signaling and cellular processes > Transporters
  KEGG Orthology (KO) > Brite Hierarchies > Protein families: signaling and cellular processes > Antimicrobial resistance genes
  Transporters > ABC transporters, eukaryotic type > Other subfamilies > Macrolide exporter
  Antimicrobial resistance genes > Gene variants > Macrolide resistance genes > Transporters

## Cross-references
  COG: COG0488
  TC: 3.A.1.121.2 3.A.1.121.5

## References
  Gentry DR et al. Genetic characterization of Vga ABC proteins conferring reduced susceptibility to pleuromutilins in Staphylococcus aureus. Antimicrob Agents Chemother 52:4507-9 (2008) doi:10.1128/AAC.00915-08
  Jacquet E et al. ATP hydrolysis and pristinamycin IIA inhibition of the Staphylococcus aureus Vga(A), a dual ABC protein involved in streptogramin A resistance. J Biol Chem 283:25332-9 (2008) doi:10.1074/jbc.M800418200
